# (3,5-dihydroxyphenyl)acetyl-CoA 1,2-dioxygenase
KEGG ortholog K16427
Symbol: dpgC
EC: 1.13.11.80

[Reactions catalysed]
* 3,5-Dihydroxyphenylacetyl-CoA + Oxygen <=> 3,5-Dihydroxyphenylglyoxylate + CoA (R06624)

[Pathways]
* Biosynthesis of vancomycin group antibiotics (map01055)
* Biosynthesis of secondary metabolites (map01110)

[Functional classification]
* KEGG Orthology (KO) > Brite Hierarchies > Protein families: metabolism > Polyketide biosynthesis proteins
* Enzymes > 1. Oxidoreductases > 1.13  Acting on single donors with incorporation of molecular oxygen (oxygenases) > 1.13.11  With incorporation of two atoms of oxygen > 1.13.11.80  (3,5-dihydroxyphenyl)acetyl-CoA 1,2-dioxygenase
* Polyketide biosynthesis proteins > Polyketide tailoring proteins > Oxygenase
* Polyketide biosynthesis proteins > Nonribosomal peptide tailoring proteins > Others

[Cross-references]
* COG: COG1024

[References]
* Xu L et al. Complete genome sequence and comparative genomic analyses of the vancomycin-producing Amycolatopsis orientalis. BMC Genomics 15:363 (2014) doi:10.1186/1471-2164-15-363
